Curated chemical-gene interactions, Comparative Toxicogenomics Database
Organism: Rattus norvegicus

Interactions in context:
- BAG5 protein inhibits the reaction [the compound inhibits the reaction [Ketamine results in increased expression of CASP3 mRNA]] (PMID 34670429)
- the compound inhibits the reaction [Ketamine results in increased expression of BAG5 mRNA] (PMID 34670429)
- the compound inhibits the reaction [Ketamine results in increased expression of BAG5 protein] (PMID 34670429)
- MIR22 affects the reaction [the compound inhibits the reaction [Ketamine results in increased expression of BAG5 protein]] (PMID 34670429)
- the compound inhibits the reaction [Ketamine results in increased activity of CASP3 protein] (PMID 34670429)
- the compound inhibits the reaction [Ketamine results in increased expression of CASP3 mRNA] (PMID 34670429)
- MIR22 affects the reaction [the compound inhibits the reaction [Ketamine results in increased expression of CASP3 mRNA]] (PMID 34670429)
- the compound inhibits the reaction [Ketamine results in increased activity of CASP9 protein] (PMID 34670429)
- the compound inhibits the reaction [Ketamine results in increased expression of CASP9 mRNA] (PMID 34670429)
- the compound inhibits the reaction [Ketamine results in decreased expression of MIR22 mRNA] (PMID 34670429)

Effects on cell and tissue processes:
- BAG5 protein inhibits the reaction [the compound inhibits the reaction [Ketamine results in decreased cellular metabolic process]], in PC12 Cells (PMID 34670429)
- the compound inhibits the reaction [Ketamine results in decreased cellular metabolic process], in PC12 Cells (PMID 34670429)
- MIR22 affects the reaction [the compound inhibits the reaction [Ketamine results in decreased cellular metabolic process]], in PC12 Cells (PMID 34670429)
- BAG5 protein inhibits the reaction [the compound inhibits the reaction [[Ketamine results in increased detection of oxidative stress] which results in increased abundance of Reactive Oxygen Species]], in PC12 Cells (PMID 34670429)
- the compound inhibits the reaction [[Ketamine results in increased detection of oxidative stress] which results in increased abundance of Malondialdehyde], in PC12 Cells (PMID 34670429)
- the compound inhibits the reaction [[Ketamine results in increased detection of oxidative stress] which results in increased abundance of Reactive Oxygen Species], in PC12 Cells (PMID 34670429)
- MIR22 affects the reaction [the compound inhibits the reaction [[Ketamine results in increased detection of oxidative stress] which results in increased abundance of Reactive Oxygen Species]], in PC12 Cells (PMID 34670429)
- MIR22 inhibits the reaction [the compound inhibits the reaction [[Ketamine results in increased detection of oxidative stress] which results in increased abundance of Reactive Oxygen Species]], in PC12 Cells (PMID 34670429)
- the compound inhibits the reaction [Ketamine results in decreased glutathione peroxidase activity], in PC12 Cells (PMID 34670429)
- the compound inhibits the reaction [Ketamine results in increased lactate dehydrogenase activity], in PC12 Cells (PMID 34670429)
- the compound inhibits the reaction [Ketamine results in decreased superoxide dismutase activity], in PC12 Cells (PMID 34670429)

Compound: lipoxin A4 methyl ester (MeSH C573617)
